Network: HPV E6 to extrinsic apoptotic pathway
KEGG network element N00352, Homo sapiens
Type: Pathogen

Definition:
E6 -| CASP8

Steps:
1) E6 (Alphapapillomavirus protein E6) inhibits CASP8.

Perturbants:
K21807 (E6)  E6; HPV protein E6

Genes:
CASP8; caspase 8 (GeneID 841)

Network maps:
Apoptosis (nt06524)
Human papillomavirus (HPV) (nt06166)

Pathways:
Human papillomavirus infection (hsa05165)

Diseases:
Cervical cancer (H00030)

References:
Garnett TO and Duerksen-Hughes PJ. Modulation of apoptosis by human papillomavirus (HPV) oncoproteins. Arch Virol 151:2321-35 (2006) doi:10.1007/s00705-006-0821-0
